Hoefnagel2002_Glycolysis (BioModels MODEL6624091635)

Publication: PMID 12241048


Species
- Gluc: initial 2; fixed
- Lac: initial 0.1; fixed
- ACETOUT: initial 0.1; fixed
- BUT: initial 0; fixed
- FR: initial 0.02; fixed
- AC: initial 0.02; fixed
- ETOH: initial 0; fixed
- O2: initial 0.1; fixed
- UDP: initial 0.1; fixed
- TDP: initial 0.1; fixed
- Cellwall: initial 1e-05; fixed
- F6P: initial 0.7
- ATP: initial 5
- FBP: initial 30
- G3P: initial 1
- DHAP: initial 11
- NAD: initial 5.2
- DPG: initial 0.1
- P3G: initial 20
- P2G: initial 1.8
- PYR: initial 0.3
- COA: initial 0.89
- P: initial 5
- ACP: initial 0.03145
- ACAL: initial 0.11
- G1P: initial 0.02
- Glucin: initial 1e-05
- ACLAC: initial 0.01
- ACET: initial 0.1
- PEP: initial 0.05
- ACCOA: initial 0.11
- ADP: initial 5
- NADH: initial 0.35
- G6P: initial 3

Reactions
1. v1: PEP + Gluc <=> PYR + G6P
   rate = Vmax1 * Gluc / km1Gluc * PEP / km1PEP / ((1 + Gluc / km1Gluc + G6P / km1G6P) * (1 + PEP / km1PEP + PYR / km1PYR))
   with Vmax1 = 160, km1Gluc = 0.015, km1PEP = 0.3, km1G6P = 500, km1PYR = 2
2. v2: G6P <=> F6P
   rate = Vmax2 * G6P / km2G6P * (1 - F6P / (G6P * Keq2)) / (1 + G6P / km2G6P + F6P / km2F6P)
   with Vmax2 = 1280, km2G6P = 1.5, Keq2 = 0.314, km2F6P = 0.2
3. v3: ATP + F6P <=> ADP + FBP
   modifier: PEP (lowers the rate)
   rate = Vmax3 * (1 - PEP^n3PEP / (k3PEP^n3PEP + PEP^n3PEP)) * 1 * F6P^n3 / km3F6P^n3 * ATP / km3ATP / ((1 + F6P^n3 / km3F6P^n3 + FBP / km3FBP) * (1 + ATP / km3ATP + ADP / km3ADP))
   with Vmax3 = 227, n3PEP = 1, k3PEP = 2, n3 = 2.9, km3F6P = 0.25, km3ATP = 0.18, km3FBP = 5.8, km3ADP = 0.3
4. v4: FBP <=> DHAP + G3P
   rate = Vmax4 * FBP / K4FBP * (1 - G3P * DHAP / (FBP * Keq4)) / (1 + FBP / K4FBP + DHAP / K4DHAP + G3P / K4G3P + FBP * G3P / (K4FBP * Ki4G3P) + DHAP * G3P / (K4DHAP * K4G3P))
   with Vmax4 = 1100, K4FBP = 0.17, Keq4 = 0.056, K4DHAP = 0.13, K4G3P = 0.03, Ki4G3P = 0.23
5. v5: DHAP <=> G3P
   rate = Vmax5 * DHAP / km5DHAP * (1 - G3P / (DHAP * Keq5)) / (1 + DHAP / km5DHAP + G3P / km5G3P)
   with Vmax5 = 17500, km5DHAP = 2.8, Keq5 = 0.045, km5G3P = 0.3
6. v6: P + NAD + G3P <=> NADH + DPG
   rate = Vmax6 * (1 - DPG * NADH / (G3P * NAD * P * Keq6)) * G3P / km6G3P * NAD / km6NAD * P / km6P / ((1 + G3P / km6G3P + DPG / km6DPG) * (1 + P / km6P) * (1 + NAD / km6NAD + NADH / km6NADH))
   with Vmax6 = 4984, Keq6 = 0.0007, km6G3P = 0.25, km6NAD = 0.2, km6P = 2.35, km6DPG = 0.05, km6NADH = 0.067
7. v7: ADP + DPG <=> ATP + P3G
   rate = Vmax7 * DPG / km7DPG * ADP / km7ADP * (1 - P3G * ATP / (DPG * ADP * Keq7)) / ((1 + DPG / km7DPG + P3G / km7P3G) * (1 + ADP / km7ADP + ATP / km7ATP))
   with Vmax7 = 920, km7DPG = 0.003, km7ADP = 0.2, Keq7 = 3200, km7P3G = 0.53, km7ATP = 0.3
8. v8: P3G <=> P2G
   rate = Vmax8 * P3G / km8P3G * (1 - P2G / (P3G * Keq8)) / (1 + P3G / km8P3G + P2G / km8P2G)
   with Vmax8 = 1340, km8P3G = 1.2, Keq8 = 0.1, km8P2G = 0.1
9. v9: P2G <=> PEP
   rate = Vmax9 * P2G / km9P2G * (1 - PEP / (P2G * Keq9)) / (1 + P2G / km9P2G + PEP / km9PEP)
   with Vmax9 = 1600, km9P2G = 0.04, Keq9 = 4.6, km9PEP = 0.5
10. v10: ADP + PEP <=> ATP + PYR
   modifiers: P (lowers the rate), FBP (raises the rate), G6P (raises the rate)
   rate = Vmax10 * (PEP / km10PEP)^n10 * ADP / km10ADP * (1 - PYR * ATP / (PEP * ADP * Keq10)) / ((1 + (PEP / km10PEP)^n10 + PYR / km10PYR) * (1 + ADP / km10ADP + ATP / km10ATP)) * 1 / (1 + P^3 / (Ki10 * (1 + FBP / K10FBP + G6P / K10G6P)^3))
   with Vmax10 = 2030, km10PEP = 0.17, n10 = 1.4, km10ADP = 1, Keq10 = 6500, km10PYR = 21, km10ATP = 10, Ki10 = 0.77, K10FBP = 9.1, K10G6P = 0.48
11. v11: NADH + PYR <=> NAD + Lac
   modifier: FBP (raises the rate)
   rate = FBP / (FBP + k11FBP) * Vmax11 * PYR / km11PYR * NADH / km11NADH * (1 - Lac * NAD / (PYR * NADH * Keq11)) / ((1 + PYR / km11PYR + Lac / km11Lac) * (1 + NADH / km11NADH + NAD / km11NAD))
   with k11FBP = 0.003, Vmax11 = 3300, km11PYR = 1.5, km11NADH = 0.2, Keq11 = 360000, km11Lac = 100, km11NAD = 2.4
12. v12: 2 PYR <=> ACLAC
   rate = Vmax12 * PYR / K12PYR * (1 - ACLAC / (PYR * Keq12)) * (PYR / K12PYR + ACLAC / K12ACLAC)^(h12 - 1) / (1 + (PYR / K12PYR + ACLAC / K12ACLAC)^h12)
   with Vmax12 = 600, K12PYR = 50, Keq12 = 900000, K12ACLAC = 100, h12 = 2.4
13. v13: ACLAC <=> ACET
   rate = Vmax13 * ACLAC / Km13ACLAC * (1 - ACET / (ACLAC * Keq13)) * (ACLAC / Km13ACLAC + ACET / Km13ACET)^(h13 - 1) / (1 + (ACLAC / Km13ACLAC + ACET / Km13ACET)^h13)
   with Vmax13 = 106, Km13ACLAC = 10, Keq13 = 900000, Km13ACET = 100, h13 = 1
14. v14: ACET <=> ACETOUT
   rate = Vmax14 * ACET / Km14ACET / (1 + ACET / Km14ACET)
   with Vmax14 = 83.3, Km14ACET = 5
15. v15: ACLAC <=> ACET
   rate = Vmax15 * ACLAC
   with Vmax15 = 0.0003
16. v16: NADH + ACET <=> NAD + BUT
   rate = Vmax16 * ACET / km16ACET * NADH / km16NADH * (1 - BUT * NAD / (ACET * NADH * Keq16)) / ((1 + ACET / km16ACET + BUT / km16BUT) * (1 + NADH / km16NADH + NAD / km16NAD))
   with Vmax16 = 43.3, km16ACET = 0.06, km16NADH = 0.02, Keq16 = 1400, km16BUT = 2.6, km16NAD = 0.16
17. v17: COA + PYR <=> ACCOA + FR
   modifiers: G3P (lowers the rate), DHAP (lowers the rate)
   rate = Vmax17 * PYR / km17PYR * COA / km17COA * (1 - FR * ACCOA / (PYR * COA * Keq17)) / ((1 + (G3P + DHAP) / ki17) * (1 + PYR / km17PYR + FR / km17FOR) * (1 + COA / km17COA + ACCOA / km17ACCOA))
   with Vmax17 = 114, km17PYR = 1, km17COA = 0.007, Keq17 = 650, ki17 = 0.2, km17FOR = 24, km17ACCOA = 0.05
18. v18: P + ACCOA <=> COA + ACP
   rate = Vmax18 * ACCOA / km18ACCOA * P / km18P * (1 - ACP * COA / (ACCOA * P * Keq18)) / ((1 + ACCOA / km18ACCOA + ACP / km18ACP) * (1 + P / km18P + COA / km18COA))
   with Vmax18 = 720, km18ACCOA = 0.06, km18P = 5, Keq18 = 0.0281, km18ACP = 0.48, km18COA = 0.1
19. v19: ADP + ACP <=> ATP + AC
   rate = Vmax19 * ACP / km19ACP * ADP / km19ADP * (1 - AC * ATP / (ACP * ADP * Keq19)) / ((1 + ACP / km19ACP + AC / km19AC) * (1 + ADP / km19ADP + ATP / km19ATP))
   with Vmax19 = 500, km19ACP = 0.16, km19ADP = 0.5, Keq19 = 174.22, km19AC = 7, km19ATP = 7
20. v20: COA + NAD + PYR <=> ACCOA + NADH
   rate = Vmax20 * PYR / k20PYR * NAD / k20NAD * COA / k20COA / ((1 + PYR / k20PYR) * (1 + NAD / k20NAD + NADH / k20NADH) * (1 + COA / k20COA + ACCOA / k20ACCOA)) * 1 / (1 + Ki20 * NADH / NAD)
   with Vmax20 = 60, k20PYR = 1, k20NAD = 0.4, k20COA = 0.014, k20NADH = 0.1, k20ACCOA = 0.008, Ki20 = 49.36
21. v21: ACCOA + NADH <=> ACAL + COA + NAD
   rate = (Vmax21 * NADH * ACCOA / (K21NADH * K21ACCOA) - Vmax21 * NAD * COA * ACAL / (K21NADH * K21ACCOA * KEQ21)) / ((1 + NADH / K21NADH + NAD / K21NAD) * (1 + ACCOA / K21ACCOA + COA / K21COA) * (1 + ACAL / K21ACAL))
   with Vmax21 = 100, K21NADH = 0.025, K21ACCOA = 0.007, KEQ21 = 1, K21NAD = 0.08, K21COA = 0.008, K21ACAL = 10
22. v22: NADH + ACAL <=> NAD + ETOH
   rate = Vmax22 * ACAL / km22ACAL * NADH / km22NADH * (1 - ETOH * NAD / (ACAL * NADH * Keq22)) / ((1 + ACAL / km22ACAL + ETOH / km22ETOH) * (1 + NADH / km22NADH + NAD / km22NAD))
   with Vmax22 = 270, km22ACAL = 0.03, km22NADH = 0.05, Keq22 = 12355, km22ETOH = 1, km22NAD = 0.08
23. v23: ATP <=> P + ADP
   rate = Vmax23 * (ATP / ADP)^N23 / (K23ATP^N23 + (ATP / ADP)^N23)
   with Vmax23 = 1000, N23 = 2.58, K23ATP = 6.196
24. v24: O2 + NADH <=> NAD
   rate = Vmax24 * NADH / KM24OXNADH * O2 / KM24OXO / ((1 + NADH / KM24OXNADH + NAD / KM24OXNAD) * (1 + O2 / KM24OXO))
   with Vmax24 = 30, KM24OXNADH = 0.041, KM24OXO = 0.01, KM24OXNAD = 0.2
25. v25: FBP <=> P + F6P
   rate = Vmax25 * FBP / km25FBP / (1 + FBP / km25FBP + F6P / km25F6P)
   with Vmax25 = 0.01, km25FBP = 10, km25F6P = 2
26. v26: G6P <=> P + Glucin
   rate = Vmax26 * G6P / K26G6P / (1 + G6P / K26G6P)
   with Vmax26 = 0.1, K26G6P = 20
27. v27: G6P <=> G1P
   rate = Vmax27 * G6P / km27G6P * (1 - G1P / (G6P * Keq27)) / (1 + G6P / km27G6P + G1P / km27G1P)
   with Vmax27 = 35, km27G6P = 0.05, Keq27 = 0.0585, km27G1P = 0.004
28. v28: 2 TDP + 3 UDP + 2 NADH + 5 ATP + 5 G1P <=> Cellwall + 2 NAD + 10 P + 5 ADP
   rate = Vmax28 * G1P / k28g1p * ATP / k28atp * NADH / k28nadh / ((1 + G1P / k28g1p + P / k28p) * (1 + ATP / k28atp + ADP / k28ADP) * (1 + NADH / k28nadh + NAD / k28nad))
   with Vmax28 = 10, k28g1p = 0.05, k28atp = 7, k28nadh = 0.02, k28p = 30, k28ADP = 1, k28nad = 1
29. v29: ATP + Glucin <=> ADP + G6P
   rate = Vmax29 * Glucin / km29Glucin * ATP / km29ATP / ((1 + Glucin / km29Glucin + G6P / km29G6P) * (1 + ATP / km29ATP + ADP / km29ADP))
   with Vmax29 = 60, km29Glucin = 0.2, km29ATP = 0.05, km29G6P = 5, km29ADP = 5